One lipid class (a kind of alpha-D-galactosyl-(1->3)-beta-D-galactosyl-(1->3)-N-acetyl-beta-D-galactosaminyl-(1->4)-[N-acetyl-alpha-neuraminosyl-(2->8)-N-acetyl-alpha-neuraminosyl-(2->3)]-beta-D-galactosyl-(1->4)-beta-D-glucosyl-(11')-ceramide(2-) ), from SwissLipids.
SMILES: [C@@]1(O[C@]([C@@H]([C@H](C1)O)NC(C)=O)([C@@H]([C@@H](CO)O)O)[H])(C([O-])=O)O[C@@H]([C@H]([C@@]2(O[C@](O[C@H]3[C@H]([C@H](O[C@H]([C@@H]3O)O[C@@H]4[C@H](O[C@@H](OC[C@@H]([C@@H](CCCCCCCCCCCCCCC)O)NC(=O)*)[C@@H]([C@H]4O)O)CO)CO)O[C@H]5[C@@H]([C@H]([C@@H](O)[C@H](O5)CO)O[C@@H]6O[C@@H]([C@@H]([C@@H]([C@H]6O)O[C@H]7O[C@@H]([C@@H]([C@@H]([C@H]7O)O)O)CO)O)CO)NC(C)=O)(C[C@H](O)[C@H]2NC(=O)C)C([O-])=O)[H])O)CO

The entry described above is Ganglioside Gal-GD1b(d18:0).